A compound

Properties:
* Formula: C17H27N5O4SR2

Reactions:
* ATP + Biotin + Apo-[acetyl-CoA:carbon-dioxide ligase (ADP-forming)] <=> AMP + Diphosphate + this compound (R04562, EC 6.3.4.15)

This compound is [Acetyl-CoA:carbon-dioxide ligase (ADP-forming)].
KEGG compound C04681
Also called: Holo-[acetyl-CoA:carbon-dioxide ligase (ADP-forming)]; Biotin-[acetyl-CoA:carbon-dioxide ligase (ADP-forming)]; Holo-[acetyl-CoA carboxylase]; Biotin-[acetyl-CoA carboxylase]

Comment:
* Generic compound in reaction hierarchy

Cross-references:
* PubChem: 7262
